A KEGG ortholog group

The ortholog described above: beta-cyclopiazonate dehydrogenase
KEGG ortholog K15393
Symbol: CPAO
EC: 1.21.99.1
